An enzyme

Reaction
- (+)-germacrene A + 3 [reduced NADPH---hemoprotein reductase] + 3 O2 = germacra-1(10),4,11(13)-trien-12-oate + 3 [oxidized NADPH---hemoprotein reductase] + 4 H2O (overall reaction)
- (1a) (+)-germacrene A + O2 + [reduced NADPH---hemoprotein reductase] = germacra-1(10),4,11(13)-trien-12-ol + [oxidized NADPH---hemoprotein reductase] + H2O
- (1b) germacra-1(10),4,11(13)-trien-12-ol + O2 + [reduced NADPH---hemoprotein reductase] = germacra-1(10),4,11(13)-trien-12-al + [oxidized NADPH---hemoprotein reductase] + 2 H2O
- (1c) germacra-1(10),4,11(13)-trien-12-al + O2 + [reduced NADPH---hemoprotein reductase] = germacra-1(10),4,11(13)-trien-12-oate + [oxidized NADPH---hemoprotein reductase] + H2O

Reactions in KEGG
- Germacra-1(10),4,11(13)-trien-12-ol + 2 [Reduced NADPH---hemoprotein reductase] + 2 Oxygen <=> Germacrene A acid + 2 [Oxidized NADPH---hemoprotein reductase] + 3 H2O (R09548)
- (+)-Germacrene A + 3 [Reduced NADPH---hemoprotein reductase] + 3 Oxygen <=> Germacrene A acid + 3 [Oxidized NADPH---hemoprotein reductase] + 4 H2O (R12128)
- (+)-Germacrene A + [Reduced NADPH---hemoprotein reductase] + Oxygen <=> Germacra-1(10),4,11(13)-trien-12-ol + [Oxidized NADPH---hemoprotein reductase] + H2O (R09549)
- Germacra-1(10),4,11(13)-trien-12-ol + [Reduced NADPH---hemoprotein reductase] + Oxygen <=> Germacra-1(10),4,11(13)-trien-12-al + [Oxidized NADPH---hemoprotein reductase] + 2 H2O (R12129)
- Germacra-1(10),4,11(13)-trien-12-al + [Reduced NADPH---hemoprotein reductase] + Oxygen <=> Germacrene A acid + [Oxidized NADPH---hemoprotein reductase] + H2O (R12130)

Substrates
- (+)-germacrene A; [reduced NADPH---hemoprotein reductase]; O2; germacra-1(10),4,11(13)-trien-12-ol; germacra-1(10),4,11(13)-trien-12-al

Products
- germacra-1(10),4,11(13)-trien-12-oate; [oxidized NADPH---hemoprotein reductase]; H2O; germacra-1(10),4,11(13)-trien-12-ol; germacra-1(10),4,11(13)-trien-12-al

Pathways
- Sesquiterpenoid and triterpenoid biosynthesis (map00909)
- Biosynthesis of secondary metabolites (map01110)

The enzyme described above: germacrene A hydroxylase
EC 1.14.14.95
Class: Oxidoreductases > Acting on paired donors, with incorporation or reduction of molecular oxygen > With reduced flavin or flavoprotein as one donor, and incorporation of one atom of oxygen into the other donor
Systematic name: (+)-germacrene-A,[reduced NADPH---hemoprotein reductase]:oxygen oxidoreductase (12-hydroxylating)
Also called: GAO (gene name)

Comment
- A cytochrome P-450 (heme-thiolate) protein. This plant enzyme catalyses three steps in a pathway that leads to the biosynthesis of many sesquiterpenoid lactones.

Orthologs
- germacrene A oxidase (GAO, K15800)

History
- EC 1.14.14.95 created 2011 as EC 1.14.13.123, transferred 2018 to EC 1.14.14.95

References
- Nguyen DT et al. Biochemical conservation and evolution of germacrene A oxidase in asteraceae. J Biol Chem 285:16588-98 (2010) PMID:20351109
- Liu Q et al. Elucidation and in planta reconstitution of the parthenolide biosynthetic pathway. Metab Eng 23:145-53 (2014) PMID:24704560
